# soxataltinib
Type: synthetic organic

Targets:
kinase insert domain receptor [KDR] (inhibitor, inhibition; pIC50 8.2; human)
ret proto-oncogene [RET] (inhibitor, inhibition; pIC50 9.4; human)